beta-Alanine metabolism in an organism that the file does not name
Subsystem of Published model mus_musculus, a genome-scale metabolic model of an organism that the file does not name. It holds 12 reactions.
The model file names no subsystems; reactions are grouped by the subsystem or pathway that their identifiers have in BiGG, VMH, KEGG or MetaCyc, so a group may be only a fragment of its pathway.

1. Malonyl-CoA carboxy-lyase
   Malonyl-CoA_mt [mitochondria] -> CO2_mt [cytosol] + Acetyl-CoA_mt [mitochondria]

2. Malonyl-CoA carboxy-lyase
   Malonyl-CoA -> CO2 + Acetyl-CoA  (cytosol)

3. L-Aspartate 1-carboxy-lyase
   L-Aspartate -> CO2 + beta-Alanine  (cytosol)

4. Propanoyl-CoA:(acceptor) 2,3-oxidoreductase
   FAD_mt + Propanoyl-CoA_mt <-> Propenoyl-CoA_mt + FADH2_mt  (mitochondria)

5. 3-Hydroxypropionyl-CoA hydro-lyase
   3-Hydroxypropionyl-CoA_mt [mitochondria] <-> H2O_mt [cytosol] + Propenoyl-CoA_mt [mitochondria]

6. beta-Aminopropion aldehyde:NAD+ oxidoreductase
   H2O_mt [cytosol] + NAD+_mt [mitochondria] + beta-Aminopropion aldehyde_mt [mitochondria] -> NADH_mt [cytosol] + H+_mt [cytosol] + beta-Alanine_mt [mitochondria]

7. 3-Aminopropanoate:2-oxoglutarate aminotransferase
   2-Oxoglutarate_mt [cytosol] + beta-Alanine_mt [mitochondria] <-> L-Glutamate_mt [mitochondria] + 3-Oxopropanoate_mt [mitochondria]

8. 3-Oxopropanoate:NAD+ oxidoreductase (decarboxylating,
   NAD+_mt [mitochondria] + CoA_mt [mitochondria] + 3-Oxopropanoate_mt [mitochondria] -> NADH_mt [cytosol] + CO2_mt [cytosol] + Acetyl-CoA_mt [mitochondria] + H+_mt [cytosol]

9. rxn02261
   H2O_mt [cytosol] + 3-Hydroxypropionyl-CoA_mt [mitochondria] -> CoA_mt [mitochondria] + 3-Hydroxypropanoate_mt [mitochondria]

10. 3-Hydroxypropionyl-CoA hydro-lyase
   3-Hydroxypropionyl-CoA <-> H2O + Propenoyl-CoA  (cytosol)

11. 1,3-Diaminopropane:oxygen oxidoreductase (deaminating)
   H2O + Oxygen + 1,3-Diaminopropane -> NH3 + H2O2 + beta-Aminopropion aldehyde  (cytosol)

12. beta-Aminopropion aldehyde:NAD+ oxidoreductase
   H2O + beta-Aminopropion aldehyde -> NADH + H+ + beta-Alanine  (cytosol)